MNXR116035: lysyltransferase

Reaction: an L-lysyl-[tRNALys] (MNXM164671) + phosphatidylglycerol 12:0 (MNXM730279) = 3-O-L-lysyl-1-O-phosphatidylglycerol (MNXM741499) + a tRNALys (MNXM90881)
Not balanced or not checked.
Compounds:
- an L-lysyl-[tRNALys] (MNXM164671; metacycM:Charged-LYS-tRNAs), C34H48N13O22P3*, charge -1, SMILES [*]OP(=O)([O-])OC[C@H]1O[C@@H](N2C=CC(N)=NC2=O)[C@H](O)[C@@H]1OP(=O)([O-])OC[C@H]1O[C@@H](N2C=CC(N)=NC2=O)[C@H](O)[C@@H]1OP(=O)([O-])OC[C@H]1O[C@@H](N2C=NC3=C(N)N=CN=C32)[C@H](OC(=O)[C@@H]([NH3+])CCCC[NH3+])[C@@H]1O
- phosphatidylglycerol 12:0 (MNXM730279; chebi:73879), C8H13O10P*2, charge 0, SMILES [*]C(=O)OC[C@H](COP(=O)(O)OC[C@@H](O)CO)OC([*])=O
- 3-O-L-lysyl-1-O-phosphatidylglycerol (MNXM741499; metacycM:3-PHOSPHATIDYL-3-O-L-LYSYLGLYCEROL), C14H26N2O11P*2, charge 1, SMILES [*]C(=O)OC[C@H](COP(=O)([O-])OC[C@@H](O)COC(=O)[C@@H]([NH3+])CCCC[NH3+])OC([*])=O
- a tRNALys (MNXM90881; metacycM:LYS-tRNAs), C28H34N11O21P3*, charge -3, SMILES [*]OP(=O)([O-])OC[C@H]1O[C@@H](N2C=CC(N)=NC2=O)[C@H](O)[C@@H]1OP(=O)([O-])OC[C@H]1O[C@@H](N2C=CC(N)=NC2=O)[C@H](O)[C@@H]1OP(=O)([O-])OC[C@H]1O[C@@H](N2C=NC3=C(N)N=CN=C32)[C@H](O)[C@@H]1O
EC numbers: 2.3.2.3 (lysyltransferase)

The same reaction in each source database:
- MetaCyc LYSYLTRANSFERASE-RXN: a phosphatidylglycerol + an L-lysyl-[tRNALys] => 3-O-L-lysyl-1-O-phosphatidylglycerol + a tRNALys
